Reaction: (R)-carnitine [side 1] + arachidonoyl-L-carnitine [side 2] = (R)-carnitine [side 2] + arachidonoyl-L-carnitine [side 1]
Mass and charge balanced. Transport between compartments.
Compounds:
- (R)-carnitine (MNXM1105737; chebi:16347), C7H15NO3, charge 0, SMILES C[N+](C)(C)C[C@H](O)CC(=O)[O-]
- arachidonoyl-L-carnitine (MNXM42492; chebi:189711), C27H45NO4, charge 0, SMILES CCCCC/C=C\C/C=C\C/C=C\C/C=C\CCCC(=O)O[C@H](CC(=O)[O-])C[N+](C)(C)C

The same reaction in each source database:
- BiGG: L-Carnitine [mitochondrion] + C20:4 carnitine [cytosol] = L-Carnitine [cytosol] + C20:4 carnitine [mitochondrion]
- BiGG: C20:4 carnitine [cytosol] + L-Carnitine [endoplasmic reticulum] = L-Carnitine [cytosol] + C20:4 carnitine [endoplasmic reticulum]
- BiGG: L-Carnitine [peroxisome] + C20:4 carnitine [cytosol] = L-Carnitine [cytosol] + C20:4 carnitine [peroxisome]

Names: HMR 2757; Facilitated diffusion

Source identifiers: BiGG HMR_2757, BiGG r1007, BiGG r1008
MetaNetX MNXR105421
